MNXR117382: reaction in the MetaNetX namespace

Reaction: 22-carboxy-docosanoyl-CoA + 2 H(+) + NADPH = 22-oxo-docosanoyl-CoA + NADP(+) + H2O
Mass and charge balanced.
EC numbers: 1.2.1

The same reaction in each source database:
- MetaCyc RXN-12157: 22-oxo-docosanoyl-CoA + NADP+ + H2O => 22-carboxy-docosanoyl-CoA + NADPH + 2 H+
- ModelSEED rxn44416: H2O + NADP + 22-oxo-behenoyl-CoA = NADPH + 2 H+ + 22-carboxy-docosanoyl-CoA
